Target: SERPINB10
Organism: Homo sapiens
Identifier: P48595
Protein name: Serpin B10

Regulation collected from pathway and interaction resources:
1. FOXP3 (Forkhead box protein P3) regulates transcription of SERPINB10 [HTRIdb; PMID 20554955]

Intercellular roles and location: ecm, extracellular, intracellular, transmembrane